RHEA:17349: 3-geranyl-3-[(Z)-2-isocyanoethenyl]indole synthase

Enzyme classification: EC 2.5.1.146, 3-geranyl-3-[(Z)-2-isocyanoethenyl]indole synthase
Equation: 3-[(Z)-2-isocyanoethenyl]-1H-indole + (2E)-geranyl diphosphate = 3-geranyl-3-[(Z)-2-isocyanoethenyl]-1H-indole + diphosphate
Left side:
- 3-[(Z)-2-isocyanoethenyl]-1H-indole [3-[(Z)-2-isocyanovinyl]indole]: CHEBI:140434; formula C11H8N2, charge 0; SMILES [C-]#[N+]/C=C\c1c[nH]c2ccccc12
- (2E)-geranyl diphosphate [geranyl diphosphate(3−)]: CHEBI:58057; formula C10H17O7P2, charge -3; SMILES CC(C)=CCC/C(C)=C/COP(=O)([O-])OP(=O)([O-])[O-]
Right side:
- 3-geranyl-3-[(Z)-2-isocyanoethenyl]-1H-indole [3-geranyl-3-[(Z)-2-isocyanovinyl]-3H-indole]: CHEBI:140439; formula C21H24N2, charge 0; SMILES [C-]#[N+]/C=C\C1(C/C=C(\C)CCC=C(C)C)C=Nc2ccccc21
- diphosphate [diphosphate(3−)]: CHEBI:33019; formula HO7P2, charge -3; SMILES O=P([O-])([O-])OP(=O)([O-])O
Reaction SMILES (left to right): [C-]#[N+]/C=C\C1=CNC2=CC=CC=C12.CC(C)=CCC/C(C)=C/COP(=O)([O-])OP(=O)([O-])[O-]>>[C-]#[N+]/C=C\C1(C/C=C(\C)CCC=C(C)C)C=NC2=CC=CC=C21.O=P([O-])([O-])OP(=O)([O-])O
Status: approved, chemically balanced.
Cross-references: MetaCyc RXN-19272; KEGG R12089

Literature: PMID:28288107
